Cytochalasin D
Rattus norvegicus, Comparative Toxicogenomics Database, MeSH D015638

Cytochalasin D results in increased expression of mRNA:
- Acta2, Tagln (PMID 11035001)

Effects on cell and tissue processes:
- Cytochalasin D inhibits the reaction [maduramicin results in decreased cellular metabolic process], in Myocardium, Cell Line (PMID 37394175)
- Cytochalasin D inhibits the reaction [p-Methoxy-N-methylphenethylamine results in increased histamine secretion mediated by immunoglobulin], in Mast Cells (PMID 1722415)
- Cytochalasin D inhibits the reaction [Glyphosate results in decreased positive regulation of axon extension], in Hippocampus, Pyramidal Cells, Cells, Cultured (PMID 26688330)
- Cytochalasin D inhibits the reaction [RHOA protein results in increased stress fiber assembly], in Aorta, Thoracic, Myocytes, Smooth Muscle, Cells, Cultured (PMID 11035001)
- Cytochalasin D inhibits the reaction [Particulate Matter results in increased superoxide anion generation], in Microglia, Cells, Cultured (PMID 15319363)
- Cytochalasin D inhibits the reaction [Vehicle Emissions results in increased superoxide anion generation], in Microglia, Cells, Cultured (PMID 15319363)
- Cytochalasin D inhibits the reaction [maduramicin results in increased vacuole organization], in Myocardium, Cell Line, Cytoplasm (PMID 37394175)
